RNA-Seq reveals different responses to drought in Neotropical trees from savannas and seasonally dry forests
RNA-Seq reveals different responses to drought in Neotropical trees from savannas and seasonally dry forests. Mariane B. Sobreiro, et al. BMC Plant Biol. 2021;21:463. PMC8507309, F5

Representative pathways containing up- (thick up arrows) and down-regulated (thick down arrows) genes. Blue arrows indicate Tabebuia aurea genes, pink H. impetiginosus and yellow H. serratifolius. a Autophagy pathway with DEG in H. serratifolius. b Galactose pathway with DEG in T. aurea, H. impetiginosus and H. serratifolius. c Calvin-Benson cycle showing DEG in H. impetiginosus and H. serratifolius. d Hormonal and signal transduction pathways with DEG in H. serratifolius. Circular shapes represent proteins, while rectangular shapes represent chemical compound, DNA or other molecules; filled lines ended with arrows represent activation, molecular interaction or the direction of pathways; filled lines with perpendicular endline represent inhibition; filled lines with perpendicular middleline represent dissociation; dashed lines represent indirect link or unknown reaction; connector lines represent association; +p and -p represent phosphorylation and dephosphorylation, respectively; +u represents ubiquitination; numbers encode Enzyme Code (EC) identifiers

Candidate Homo sapiens genes, from OCR of the figure and alias matching: ATG12, ATG7, ATG10, ATG13, ATG101, ATG3, ATG5, EBF1, EBF2
